MNXR167219: reaction in the MetaNetX namespace

Reaction: malonyl-CoA + (21Z,24Z,27Z,30Z,33Z)-hexatriacontapentaenoyl-CoA + H(+) = CO2 + 3-oxo-(23Z,26Z,29Z,32Z,35Z)-octatriacontapentaenoyl-CoA + CoA
Mass and charge balanced.
Compounds:
- malonyl-CoA (MNXM1106093; chebi:57384), C24H33N7O19P3S, charge -5, SMILES CC(C)(COP(=O)([O-])OP(=O)([O-])OC[C@H]1O[C@@H](N2C=NC3=C2N=CN=C3N)[C@H](O)[C@@H]1OP(=O)([O-])[O-])[C@@H](O)C(=O)NCCC(=O)NCCSC(=O)CC(=O)[O-]
- (21Z,24Z,27Z,30Z,33Z)-hexatriacontapentaenoyl-CoA (MNXM145952; chebi:74262), C57H92N7O17P3S, charge -4, SMILES CC/C=C\C/C=C\C/C=C\C/C=C\C/C=C\CCCCCCCCCCCCCCCCCCCC(=O)SCCNC(=O)CCNC(=O)[C@H](O)C(C)(C)COP(=O)([O-])OP(=O)([O-])OC[C@H]1O[C@@H](N2C=NC3=C2N=CN=C3N)[C@H](O)[C@@H]1OP(=O)([O-])[O-]
- H(+) (MNXM1; mnx:PROTON), H, charge 1, SMILES [H+]
- CO2 (MNXM13; chebi:16526), CO2, charge 0, SMILES O=C=O
- 3-oxo-(23Z,26Z,29Z,32Z,35Z)-octatriacontapentaenoyl-CoA (MNXM146102; chebi:74263), C59H94N7O18P3S, charge -4, SMILES CC/C=C\C/C=C\C/C=C\C/C=C\C/C=C\CCCCCCCCCCCCCCCCCCCC(=O)CC(=O)SCCNC(=O)CCNC(=O)[C@H](O)C(C)(C)COP(=O)([O-])OP(=O)([O-])OC[C@H]1O[C@@H](N2C=NC3=C2N=CN=C3N)[C@H](O)[C@@H]1OP(=O)([O-])[O-]
- CoA (MNXM727276; chebi:57287), C21H32N7O16P3S, charge -4, SMILES CC(C)(COP(=O)([O-])OP(=O)([O-])OC[C@H]1O[C@@H](N2C=NC3=C2N=CN=C3N)[C@H](O)[C@@H]1OP(=O)([O-])[O-])[C@@H](O)C(=O)NCCC(=O)NCCS

The same reaction in each source database:
- Rhea 36875: (21Z,24Z,27Z,30Z,33Z)-hexatriacontapentaenoyl-CoA + malonyl-CoA + H(+) = 3-oxo-(23Z,26Z,29Z,32Z,35Z)-octatriacontapentaenoyl-CoA + CO2 + CoA
